Organism: Caenorhabditis elegans

Components:
- czw-1 (Centromere/kinetochore protein zw10 homolog, UniProt Q19642)
- rod-1 (Kinetochore-associated protein rod-1, UniProt Q20849)
- zwl-1 (Protein zwilch homolog, UniProt Q95XP9)

Evidence: biological system reconstruction evidence based on inference from background scientific knowledge used in manual assertion (ECO:0005547)
References: PMID 18765790, PMID 24231804

Complex: RZZ complex
Complex Portal accession: CPX-810
Also called: Rod/Zwilch/Zw10 complex

An essential component of the kinetochore required for both meiotic and mitotic spindle assembly checkpoints. Plays a required role in spindle assembly checkpoint, blocking the metaphase-to-anaphase transition until all chromosomes are properly aligned in a metaphase plate. Targets mdf-2 of the mad-1/mad-2 complex (CPX-402) and also dynein/dynactin to kinetochores via the coiled-coil protein Spindly/spdl-1. This allows for the formation of stable spindle microtubule to kinetochore attachments, which in turn are required for activation of the spindle checkpoint and chromosome segregation. In order to prevent erroneous kinetochore attachments, the Rzz complex also interacts with the Ndc-80 complex (CPX-806) to inhibit the binding of the Ndc80 complex to microtubules. The recruitment of dynein to kinetochores by Spindly/spdl-1 relieves this inhibition.

Gene Ontology: regulation of attachment of spindle microtubules to kinetochore (GO:0051988); protein localization to kinetochore (GO:0034501); RZZ complex (GO:1990423); kinetochore (GO:0000776)